small ubiquitin-related modifier
KEGG ortholog K12160
Symbol: SUMO, SMT3

Pathways
Nucleocytoplasmic transport (map03013)
Fluid shear stress and atherosclerosis (map05418)

Diseases
Type 1 diabetes mellitus (H00408)
Cleft lip and/or cleft palate (H00516)

Functional classification
KEGG Orthology (KO) > Brite Hierarchies > Protein families: genetic information processing > Ubiquitin system
KEGG Orthology (KO) > Brite Hierarchies > Protein families: genetic information processing > Mitochondrial biogenesis
KEGG Orthology (KO) > Brite Hierarchies > Protein families: signaling and cellular processes > Cytoskeleton proteins
Ubiquitin system > Ubiquitins and ubiquitin-like proteins > Ubiquitin-like proteins (UBLs)
Mitochondrial biogenesis > Mitochondrial quality control factors > Mitochondrial dynamics > Fission and Fusion factors
Cytoskeleton proteins > Eukaryotic cytoskeleton proteins > Septins > Septin associated proteins

Genes in model organisms
Homo sapiens (human): SUMO4, SUMO3, SUMO2, SUMO1
Mus musculus (house mouse): Gm11971, Sumo2, Sumo3, Sumo1
Drosophila melanogaster (fruit fly): Sumo
Caenorhabditis elegans (nematode): smo-1
Rattus norvegicus (rat): Sumo2l1, 120095693, 120102380, Sumo1, Sumo3, Sumo4, Sumo2
Danio rerio (zebrafish): sumo2a, sumo3a, sumo1, sumo3b, sumo2b

References
Reverter D and Lima CD. Insights into E3 ligase activity revealed by a SUMO-RanGAP1-Ubc9-Nup358 complex. Nature 435:687-92 (2005) doi:10.1038/nature03588
Kamitani T et al. Preferential modification of nuclear proteins by a novel ubiquitin-like molecule. J Biol Chem 272:14001-4 (1997) PMID:9162015
